EZH2 (Homo sapiens): relations recorded in Comparative Toxicogenomics Database
Pathway Commons computed the links between genes from records about chemicals. Many just mean that two genes share a chemical or a treatment in the cited papers.

EZH2 controls expression of ACTA2 [PMID 26934322]; ALPL [PMID 26424790]; BMI1 [PMID 25526925]; CDKN1A [PMID 26506537]; DICER1 [PMID 25351418]; ESR1; H2AX [PMID 29391238]; IGFBP1 [PMID 21903722]; MYC [PMID 23538750]; PRL [PMID 21903722]; RUNX2 [PMID 26424790]; SATB2 [PMID 26424790]; TNFRSF11B [PMID 26424790]; ZEB1 [PMID 26934322].
EZH2 has its expression controlled by IL6 [PMID 31128153]; IL7R [PMID 35303175]; KMT2C [PMID 25088689]; KMT2D [PMID 25088689].
EZH2 has its state changed by ABCC1 [PMID 12018890, 23052202, 30612216]; ABCC2 [PMID 29681089, 31551408]; ADIPOQ [PMID 19081562, 25088689]; AGTR1 [PMID 26599707, 31551408]; AKR1C3 [PMID 19010312, 20036328, 25088689]; AKT1 [PMID 16224021, 23255093, 26517694, 33593912, 34230470, 34489572 and 5 more]; APP [PMID 31551408, 33971107]; AQP9 [PMID 15336539, 16968895, 19100828, 23563754, 25953102, 30612216]; BICD1 [PMID 31551408, 31846791]; BMP15 [PMID 22366471, 25088689]; BMP2 [PMID 23313114, 25088689]; CAT [PMID 30477822, 31551408]; CDH13 [PMID 30476760, 31551408]; CGA [PMID 19501113, 20378682, 22451503, 25088689]; CGB3 [PMID 8263139, 18191855, 19368227, 20130263, 22429990, 22461451 and 2 more]; CGB5 [PMID 8263139, 18191855, 19368227, 20130263, 22429990, 22461451 and 2 more]; CGB8 [PMID 8263139, 18191855, 19368227, 20130263, 22429990, 22461451 and 2 more]; COMT [PMID 15288375, 25088689]; CSF3 [PMID 22940758, 30612216]; CYP19A1 [PMID 9435150, 16024248, 16030167, 16054388, 16569475, 21259292 and 4 more]; CYP1A1 [PMID 25088689, 29627601, 29681089, 31374317, 31551408]; CYP1A2 [PMID 29681089, 31551408]; CYP2B6 [PMID 29681089, 31551408]; CYP2C19 [PMID 9714305, 25088689, 29681089, 31551408]; CYP2D6 [PMID 29681089, 31551408].
EZH2 has its state changed by ESR1 [PMID 16061840, 25088689]; ESRRA [PMID 20351196, 25088689]; FGF8 [PMID 25088689]; FGF9 [PMID 22798350, 25088689]; FSHB [PMID 8263139, 17028438, 18535249, 19081562, 19501113, 22067323 and 12 more]; GDF9 [PMID 22366471, 25088689]; GDNF [PMID 36565944]; GEMIN4 [PMID 31551408]; GRB14 [PMID 27281273, 31551408]; GSTP1 [PMID 22228263, 24117884, 30477822, 31551408]; HSD17B1 [PMID 16054388, 18855374, 25088689]; HSD17B12 [PMID 16166196, 17280614, 17641292, 25088689]; HSD17B2 [PMID 16054388, 25088689]; HSD17B4 [PMID 16054388, 25088689]; HSD17B7 [PMID 16054388, 25088689]; IGF1 [PMID 17656051, 19081562, 21239528, 21315524, 22798350, 23152920 and 2 more]; IGF2 [PMID 24055520, 25088689]; IL1F10 [PMID 31551408, 31846791]; IL1RN [PMID 31551408, 31846791]; IL6 [PMID 25133672, 26911440, 31551408]; KCNQ1 [PMID 27281273, 31551408]; KMT2D [PMID 25088689]; LHB [PMID 8263139, 19394185, 23433069, 25088689]; MAPK8 [PMID 23255093]; MIR149 [PMID 31551408, 34331613].
EZH2 has its state changed by MIR21 [PMID 23255093]; NAMPT [PMID 23315983, 25088689]; NAT2 [PMID 29681089, 31551408]; PRKAA2 [PMID 29753072, 31551408]; PRL [PMID 2943108, 12650681, 25088689]; PSEN1 [PMID 31551408, 33971107]; PTPRD [PMID 27281273, 31551408]; SLC2A1 [PMID 17064664, 30612216]; SLCO1B1 [PMID 29681089, 31551408]; SLCO1B3 [PMID 29681089, 31551408]; SOD2 [PMID 30477822, 31551408]; SULT1E1 [PMID 25088689]; TAB2 [PMID 31551408]; TGFB1 [PMID 18635743, 25088689]; TNF [PMID 16030167, 25088689]; TRPV1 [PMID 26599707, 31551408]; UBE2E2 [PMID 27281273, 31551408]; VPS26A [PMID 27281273, 31551408]; XPC [PMID 26655675, 31551408].
EZH2 is affected by (+)-Eudesmin [PMID 31026422]; 17beta-estradiol [PMID 25088689, 32030086]; 2,3,7,8-tetrachlorodibenzodioxine [PMID 21570461, 22574217]; 2-methylcholine [PMID 21179406]; 2-palmitoylglycerol [PMID 37199045]; 8-Br-cAMP [PMID 21903722]; Aflatoxin B2 alpha [PMID 30157460]; Arsenic [PMID 24582688]; Arsenic Trioxide [PMID 26592252, 30612216]; CGP 52608 [PMID 28238834]; Dasatinib [PMID 20579391]; Enterolactone [PMID 19167446]; FR900359 [PMID 37730182]; GSK343 [PMID 23759589, 24900432]; L-ascorbic acid [PMID 26424790]; N-acetyl-L-cysteine [PMID 24582688, 31551408]; Resveratrol [PMID 19167446, 26934322]; S-(1,2-dichlorovinyl)-L-cysteine [PMID 35811015]; Triptolide [PMID 19879315]; aflatoxin B1 [PMID 20106945]; all-trans-retinoic acid [PMID 7501971, 17185360, 17428788, 17761849, 17851529, 22879880 and 4 more]; andrographolide [PMID 31128153]; anthra[1,9-cd]pyrazol-6(2H)-one [PMID 23255093]; aristolochic acid A [PMID 33212167]; azathioprine [PMID 22623647].
EZH2 is affected by benzo[a]pyrene [PMID 17942131, 21632981, 22316170, 30157460, 32234424]; benzo[a]pyrene diol epoxide I [PMID 20382639]; benzo[e]pyrene [PMID 30157460]; bisphenol A [PMID 21761357, 21786754, 25088689, 26898831, 27697584, 28765096 and 9 more]; bucladesine [PMID 36565944]; cadmium dichloride [PMID 26472689]; calcitriol [PMID 21592394]; carmustine [PMID 15980968]; cisplatin [PMID 27594783]; clorgyline [PMID 19691856]; clothianidin [PMID 31626844]; cobalt dichloride [PMID 19320972]; coumarin [PMID 35688186]; coumestrol [PMID 19167446]; cyclosporin A [PMID 20106945]; dexamethasone [PMID 26424790]; diethylstilbestrol [PMID 21761357, 25088689]; dioxygen [PMID 25351418]; doxorubicin [PMID 29803840]; doxycycline [PMID 36565944]; endosulfan [PMID 29054638]; enzalutamide [PMID 32805266]; ethanol [PMID 35149083]; formaldehyde [PMID 23649840]; geraniol [PMID 27683099].
EZH2 is affected by glycerol 2-phosphate [PMID 26424790]; hydrogen peroxide [PMID 20044591, 21179406, 24582688]; hydroquinone [PMID 27979589]; lead(0) [PMID 28903495]; lipopolysaccharide [PMID 35811015]; lucanthone [PMID 21148553]; medroxyprogesterone acetate [PMID 21903722]; menadione [PMID 20044591]; methapyrilene [PMID 30157460]; methotrexate [PMID 21114963]; methyl methanesulfonate [PMID 23649840]; methylmercury chloride [PMID 36565944]; palbociclib [PMID 20948315, 22869556, 24736461]; paracetamol [PMID 21420995, 22230336, 25458485, 29067470, 29665328]; piroxicam [PMID 21858171]; potassium dichromate [PMID 29391238]; progesterone [PMID 18070364]; quercetin [PMID 35688186]; rotenone [PMID 33157086]; silver molecular entity [PMID 29703973]; stattic [PMID 23255093]; sunitinib [PMID 31533062]; tert-butyl hydroperoxide [PMID 15336504]; testosterone [PMID 21592394]; troglitazone [PMID 19140230].
EZH2 is affected by urethane [PMID 25168426, 28818685]; valproic acid [PMID 17963808, 25979313, 29154799]; vemurafenib [PMID 27169980]; vorinostat [PMID 21114963].
EZH2 is in a complex with AR; CDKN2A; CREBBP; DICER1; EED [PMID 9584199, 11158321, 12351676, 12435631, 14681455, 15684044 and 7 more]; EP300; ESR1; ESR2; KMT2C; KMT2D; MIR218-1; MIR26A1; MIR26A2; NR4A1; RELA; RORA; SUZ12 [PMID 12351676, 12435631, 14681455, 21447565, 22315224, 27121947 and 4 more].